flagellar L-ring protein precursor FlgH (flgH, PA1083)

Organism: Pseudomonas aeruginosa PAO1
Location: Outer Membrane
General function: bacterial-type flagellum-dependent cell motility
Specific function: motor activity